Proposed intracellular pathways for the induction of NO and PAF synthesis by VEGF in endothelial cells
Immediate and delayed VEGF-mediated NO synthesis in endothelial cells: Role of PI3K, PKC and PLC pathways. David S Gélinas, et al. Br J Pharmacol. 2002 Dec;137(7):1021-1030. PMC1573579, Figure 8

Proposed intracellular pathways for the induction of NO and PAF synthesis by VEGF in endothelial cells. VEGF induces immediate NO synthesis through the PLC-Ca2+/CaM pathway and the induction of delayed NO synthesis implies Akt and PKC activition. In addition, NO and PAF synthesis mediated by VEGF involves two independent pathways.
